Caption: Proposed mechanisms of toxicity in SOD1-mediated ALS. (A) Excitotoxicity is the hyperactivation of motor neurons resulting from failure to rapidly remove neurotransmitter glutamate from synapses due to deficiency in the glutamate transporter EAAT2 in the neighboring astrocytes. (B) ER stress is induced by abnormal interactions of mutant SOD1 with ER proteins (see text for details). (C) Proteasome inhibition due to “overload” of the proteasome degradation pathway with ubiquitinated misfolded protein aggregates may damage astrocytes and motor neurons. (D) Mitochondrial dysfunction mediated by mutant SOD1 deposition on the mitochondrial membrane provokes release of cytochrome c in motor neurons, whereas in astrocytes it leads to nitroxidative stress. (E) Toxic extracellular mutant SOD1 is secreted from motor neurons and astrocytes (not depicted) after interaction with components of neurosecretory vesicles. (F) Superoxide production from microglia or astrocytes can damage neighboring motor neurons. (G) Altered axonal transport including an increase in retrogradely transported stress-related proteins was reported in mutant SOD1-expressing motor neurons. (H) Synaptic vesicle defects such as stalling and loss from distal synapse in vulnerable motor neurons is an early event in ALS. (I) Loss of tight junction proteins within capillary endothelial cells results in the disruption of the blood–spinal cord barrier and the occurrence of microhemorrhages within the spinal cord well before disease onset.
Paper: Non–cell autonomous toxicity in neurodegenerative disorders: ALS and beyond. Hristelina Ilieva, et al. J Cell Biol. 2009 Dec 14;187(6):761-772. PMC2806318, F1
Pathway figure: Proposed mechanisms of toxicity in SOD1-mediated ALS
